D-alanine biosynthesis in Pseudomonas syringae pv. syringae (strain B728a)

Class: Amino-acid biosynthesis

Sub-pathway: D-alanine from L-alanine
Step 1 of 1: Alanine racemase, gene alr (Psyr_0237), UniProt Q4ZZW2, EC 5.1.1.1
  L-alanine = D-alanine [RHEA:20249]
  Cofactors: pyridoxal 5'-phosphate
  Evidence for the pathway: by sequence model
